Glyoxylate reductase/hydroxypyruvate reductase (gene GRHPR, UniProt Q9UBQ7, HMDBP00391, locus 9q12); also called SubName: Glyoxylate reductase/hydroxypyruvate reductase, isoform CRA_b, SubName: cDNA, FLJ96788, Homo sapiens glyoxylate reductase/hydroxypyruvate reductase(GRHPR), mRNA

Organism: Homo sapiens
EC: 1.1.1.79, 1.1.1.81
General function: Involved in oxidoreductase activity, acting on the CH-OH group of donors, NAD or NADP as acceptor
Specific function: Enzyme with hydroxy-pyruvate reductase, glyoxylate reductase and D-glycerate dehydrogenase enzymatic activities. Reduces hydroxypyruvate to D-glycerate, glyoxylate to glycolate oxidizes D-glycerate to hydroxypyruvate.
Domains: 2-Hacid_dh (PF00389), 2-Hacid_dh_C (PF02826)

Reactions
reaction R00465 (experimental data)
reaction R01388 (experimental data)
reaction R01392 (experimental data)
reaction R02527 (experimental data)

Pathways
Glycine, serine and threonine metabolism (map00260); Glyoxylate and dicarboxylate metabolism (map00630); Leigh Syndrome (SMP00196); Primary hyperoxaluria II, PH2 (SMP00558); Pyruvate Decarboxylase E1 Component Deficiency (PDHE1 Deficiency) (SMP00334); Pyruvate Dehydrogenase Complex Deficiency (SMP00212); Pyruvate kinase deficiency (SMP00559); Pyruvate metabolism (map00620); Pyruvate metabolism (map00620)

Associated metabolites
Calcium; NADP; NADPH; Glyoxylic acid; Glycolic acid; Glyceric acid; Hydroxypyruvic acid; Pyruvaldehyde; D-Lactaldehyde; NAD; NADH; Hydrogen Ion

Gene Ontology
Biological process: cellular nitrogen compound metabolic process; protein oligomerization; excretion; glyoxylate metabolic process
Cellular component: peroxisomal matrix
Function: binding; nucleotide binding; catalytic activity; cofactor binding; oxidoreductase activity; nad or nadh binding; oxidoreductase activity, acting on ch-oh group of donors; oxidoreductase activity, acting on the ch-oh group of donors, nad or nadp as acceptor
Molecular function: NAD binding; protein homodimerization activity; NADPH binding; glycerate dehydrogenase activity; glyoxylate reductase (NADP) activity; hydroxypyruvate reductase activity
Process: metabolic process

References
PMID 15489334, PMID 10524214, PMID 10484776, PMID 10679197, PMID 16756993, PMID 11181995